Organism: Vibrio cholerae serotype O1 (strain ATCC 39315 / El Tor Inaba N16961)

Member: GTP 3',8-cyclase, gene moaA (VC_1024), UniProt Q9KT81, EC 4.1.99.22
  GTP + AH2 + S-adenosyl-L-methionine = (8S)-3',8-cyclo-7,8-dihydroguanosine 5'-triphosphate + 5'-deoxyadenosine + L-methionine + A + H(+) [RHEA:49576]
  Cofactors: [4Fe-4S] cluster
  Function: Catalyzes the cyclization of GTP to (8S)-3',8-cyclo-7,8-dihydroguanosine 5'-triphosphate.
  Evidence for the pathway: by sequence model
Member: Cyclic pyranopterin monophosphate synthase, gene moaC (VC_1026), UniProt Q9KT79, EC 4.6.1.17
  (8S)-3',8-cyclo-7,8-dihydroguanosine 5'-triphosphate = cyclic pyranopterin phosphate + diphosphate [RHEA:49580]
  Evidence for the pathway: by sequence model
Member: Molybdopterin synthase catalytic subunit, gene moaE (VC_1028), UniProt Q9KT77, EC 2.8.1.12
  2 [molybdopterin-synthase sulfur-carrier protein]-C-terminal-Gly-aminoethanethioate + cyclic pyranopterin phosphate + H2O = molybdopterin + 2 [molybdopterin-synthase sulfur-carrier protein]-C-terminal Gly-Gly + 2 H(+) [RHEA:26333]
  Function: Converts molybdopterin precursor Z into molybdopterin. This requires the incorporation of two sulfur atoms into precursor Z to generate a dithiolene group. The sulfur is provided by MoaD (By similarity).

Pathway: molybdopterin biosynthesis (cofactor biosynthesis) in Vibrio cholerae serotype O1 (strain ATCC 39315 / El Tor Inaba N16961).
